Reaction: 2 O2 + Reduced acceptor + Docosatetraenoic acid <-> Unknown + H2O + Acceptor (SABIO-RK)

Homo sapiens: prostaglandin-endoperoxide synthase (EC 1.14.99.1), PTGS2 (P35354). Source: Divergent cyclooxygenase responses to fatty acid structure and peroxide level in fish and mammalian prostaglandin H synthases (PMID 16770009).
  Reduced acceptor + Docosatetraenoic acid + O2 => Acceptor + H2O + Unknown; rate law Michaelis-Menten; recombinant; pH 7.2, 25 °C; concentration(Docosatetraenoic acid) 2e-06 to 0.00015 M, Km(Docosatetraenoic acid) 2.7e-06 ± 4e-07 M
Ovis aries: prostaglandin-endoperoxide synthase (EC 1.14.99.1), PTGS1 (P05979). Source: Divergent cyclooxygenase responses to fatty acid structure and peroxide level in fish and mammalian prostaglandin H synthases (PMID 16770009).
  Docosatetraenoic acid + Reduced acceptor + O2 => H2O + Unknown + Acceptor; tissue seminal vesicle; rate law Michaelis-Menten; pH 7.2, 25 °C; concentration(Docosatetraenoic acid) 2e-06 to 0.00015 M, Km(Docosatetraenoic acid) 7e-06 ± 1.1e-06 M
Salvelinus fontinalis: prostaglandin-endoperoxide synthase (EC 1.14.99.1), PGS-1 (Q9PTN3). Source: Divergent cyclooxygenase responses to fatty acid structure and peroxide level in fish and mammalian prostaglandin H synthases (PMID 16770009).
  Docosatetraenoic acid + O2 + Reduced acceptor => Acceptor + Unknown + H2O; rate law Michaelis-Menten; recombinant; pH 7.2, 25 °C; Km(Docosatetraenoic acid) 6.1e-05 ± 1.5e-05 M, concentration(Docosatetraenoic acid) 2e-06 to 0.00015 M
Salvelinus fontinalis: prostaglandin-endoperoxide synthase (EC 1.14.99.1), PGS-2 (Q9PW89). Source: Divergent cyclooxygenase responses to fatty acid structure and peroxide level in fish and mammalian prostaglandin H synthases (PMID 16770009).
  O2 + Docosatetraenoic acid + Reduced acceptor => H2O + Unknown + Acceptor; rate law Michaelis-Menten; recombinant; pH 7.2, 25 °C; concentration(Docosatetraenoic acid) 2e-06 to 0.00015 M, Km(Docosatetraenoic acid) 3.57e-05 ± 7.8e-06 M